MNXR170656: reaction in the MetaNetX namespace

Reaction: AH2 (MNXM1105763) + 8-carboxy-8-demethylriboflavin 5'-phosphate (MNXM1364566) = 8-demethyl-8-formylriboflavin 5'-phosphate (MNXM1364564) + A (MNXM35) + H2O (WATER)
Not balanced or not checked.
Compounds:
- AH2 (MNXM1105763; chebi:17499), H4*, charge 0, SMILES [H][*]([H])([H])[H]
- 8-carboxy-8-demethylriboflavin 5'-phosphate (MNXM1364566; chebi:139571), C17H15N4O11P, charge -4, SMILES CC1=CC2=C(C=C1C(=O)[O-])N(C[C@H](O)[C@H](O)[C@H](O)COP(=O)([O-])[O-])C1=NC(=O)[N-]C(=O)C1=N2
- 8-demethyl-8-formylriboflavin 5'-phosphate (MNXM1364564; chebi:139570), C17H16N4O10P, charge -3, SMILES CC1=CC2=C(C=C1C=O)N(C[C@H](O)[C@H](O)[C@H](O)COP(=O)([O-])[O-])C1=NC(=O)[N-]C(=O)C1=N2
- A (MNXM35; chebi:13193), H4*, charge 0, SMILES [H][*]([H])([H])[H]
- H2O (WATER; mnx:WATER), H2O, charge 0, SMILES [H]O[H]

The same reaction in each source database:
- Rhea 56176: 8-demethyl-8-formylriboflavin 5'-phosphate + A + H2O = 8-carboxy-8-demethylriboflavin 5'-phosphate + AH2 + H(+)
